A KEGG ortholog group

## Functional classification
* KEGG Orthology (KO) > Brite Hierarchies > Protein families: signaling and cellular processes > Cilium and associated proteins
* KEGG Orthology (KO) > Brite Hierarchies > Protein families: signaling and cellular processes > Cytoskeleton proteins
* Cilium and associated proteins > Primary cilia and associated proteins > Tubulin polyglutamylase and associated proteins
* Cytoskeleton proteins > Eukaryotic cytoskeleton proteins > Microtubules > Tubulin-binding proteins > Tubulin modification proteins > Tubulin polyglutamylase complex components

Name of this ortholog: tubulin polyglutamylase complex subunit 2
KEGG ortholog K16605
Symbol: TPGS2

## Genes in model organisms
* Homo sapiens (human): TPGS2
* Mus musculus (house mouse): Tpgs2
* Drosophila melanogaster (fruit fly): CG6931
* Rattus norvegicus (rat): Tpgs2
* Danio rerio (zebrafish): tpgs2

## References
* Janke C et al. Tubulin polyglutamylase enzymes are members of the TTL domain protein family. Science 308:1758-62 (2005) doi:10.1126/science.1113010
